Rfxap (MGI:MGI:2180854)
Organism: Mus musculus
Type: Gene Ontology causal activity model

Annotated activities:
- Rfxap has DNA binding [PMID 11486010]
- Rfxap acts causally upstream of or within positive regulation of DNA-templated transcription [PMID 11486010]
Other statements:
- Rfxap (located in nucleus) [PMID 11486010]